MNXR108046: 1 Pyrroline 2 carboxylate cyclation

Reaction: 5-amino-2-oxopentanoate (MNXM1714) = 1-pyrroline-2-carboxylate (MNXM957) + H2O (WATER)
Mass and charge balanced.
Compounds:
- 5-amino-2-oxopentanoate (MNXM1714; chebi:58802), C5H9NO3, charge 0, SMILES [NH3+]CCCC(=O)C(=O)[O-]
- 1-pyrroline-2-carboxylate (MNXM957; chebi:39785), C5H7NO2, charge 0, SMILES O=C([O-])C1=[NH+]CCC1
- H2O (WATER; mnx:WATER), H2O, charge 0, SMILES [H]O[H]

The same reaction in each source database:
- BiGG 1P2CBXLCYCL (1 Pyrroline 2 carboxylate cyclation): H+ + H2O H2O + 1-Pyrroline-2-carboxylate = 5-Amino-2-oxopentanoate
- KEGG R03249: 5-Amino-2-oxopentanoic acid <=> 1-Pyrroline-2-carboxylate + H2O
- MetaCyc RXN-6861: 5-amino-2-oxopentanoate => 1-pyrroline-2-carboxylate + H2O + H+
- ModelSEED rxn02326 (R03249): 2-Oxo-5-aminovalerate = H2O + 1-Pyrroline-2-carboxylate
- ModelSEED rxn24207 (RXN-6861.c): 2-Oxo-5-aminovalerate = H2O + 1-pyrroline 2-carboxylate
